Parsing out the complexity of RAF inhibitor resistance
Parsing out the complexity of RAF inhibitor resistance. Martin McMahon. Pigment Cell Melanoma Res. ;24(2):361-365. PMC3075071, Figure 1

Three recently published papers identified multiple mechanisms of RAF inhibitor resistance using cultured cells and patient biopsy specimens (-). Nazarian et al., and Villaneuva et al., identified enhanced receptor tyrosine kinase (RTK) signaling, particularly PDGFRβ and IGF1 receptor, as mechanisms of resistance. Nazarian et al., also documented mutational activation of NRAS as an additional mechanism. By ectopic over-expression of cDNAs in sensitive cells, Johanessen et al., identified nine protein kinases as having the ability to confer RAF inhibitor resistance, of which one was a control (MEK1[DD]). Most prominent were the serine kinases COT/TPL2 and CRAF, the former appearing to be responsible for examples of both primary and acquired RAF inhibitor resistance. Johanessen et al., propose that, despite its designation as MAP3K8, COT may be able to directly phosphorylate ERK1/2 in the manner of a MAP2K. Johanessen et al’s observation that over-expressed or mutationally activated CRAF can promote RAF inhibitor resistance echoed observations by Villaneuva et al. that RAF inhibitor resistant cells employ can use either CRAF or ARAF for re-activation of the MEK1/2→ERK1/2 MAP kinase signaling pathway. Proteins implicated in RAF inhibitor resistance are indicated in black.

Text mining of the figure suggests these Homo sapiens genes: NRAS, ARAF, PDGFRB
